Left side:
- [protein]-C-terminal glycine: GENERIC:15093; reactive part C-terminal glycine residue (CHEBI:83148)
- NAD(+) [NAD(1−)]: CHEBI:57540; formula C21H26N7O14P2, charge -1; SMILES NC(=O)c1ccc[n+]([C@@H]2O[C@H](COP(=O)([O-])OP(=O)([O-])OC[C@H]3O[C@@H](n4cnc5c(N)ncnc54)[C@H](O)[C@@H]3O)[C@@H](O)[C@H]2O)c1
Right side:
- [protein]-C-terminal O-(ADP-D-ribosyl)-glycine: GENERIC:15095; reactive part C-terminal O-(ADP-D-ribosyl)-glycine residue (CHEBI:142558)
- nicotinamide: CHEBI:17154; formula C6H6N2O, charge 0; SMILES NC(=O)c1cccnc1
Reaction SMILES (left to right): *NCC(=O)[O-].NC(=O)C1=CC=C[N+]([C@@H]2O[C@H](COP(=O)([O-])OP(=O)([O-])OC[C@H]3O[C@@H](N4C=NC5=C4N=CN=C5N)[C@H](O)[C@@H]3O)[C@@H](O)[C@H]2O)=C1>>*NCC(=O)OC1O[C@H](COP(=O)([O-])OP(=O)([O-])OC[C@H]2O[C@@H](N3C=NC4=C3N=CN=C4N)[C@H](O)[C@@H]2O)[C@@H](O)[C@H]1O.NC(=O)C1=CC=CN=C1
Status: approved, chemically balanced.

Enzymes curated in Swiss-Prot (2 proteins, 2 organisms):
- Homo sapiens (Human): PARP9, Protein mono-ADP-ribosyltransferase PARP9 (Q8IXQ6; physiological direction left-to-right; experimental; PMID:28525742)
- Mus musculus (Mouse): Parp9, Protein mono-ADP-ribosyltransferase PARP9 (Q8CAS9; by similarity)

Literature: PMID:28525742

These participants make up RHEA:58268: [protein]-C-terminal glycine + NAD(+) = [protein]-C-terminal O-(ADP-D-ribosyl)-glycine + nicotinamide
Gene Ontology function: GO:0140802 NAD+-protein-C-terminal glycine ADP-ribosyltransferase activity
